Piminodine (INN)
KEGG drug D12683

Properties:
- Formula: C23H30N2O2
- Exact mass: 366.2307
- Mol weight: 366.50

Efficacy:
- Analgesic (narcotic), Opioid receptor agonist

Targets:
- OPRM1

Pathways of the targets:
- Neuroactive ligand-receptor interaction (hsa04080)
- Morphine addiction (hsa05032)

Class:
- Neuropsychiatric agent
- DG01564  Opioid receptor agonist
- DG01563  mu-Opioid receptor agonist
- Analgesic
- DG01984  Opioid analgesics

Classification:
- Drug groups > Neuropsychiatric agent > DG01564  Opioid receptor agonist > DG01563  mu-Opioid receptor agonist
- Drug groups > Analgesic > DG01984  Opioid analgesics
- Target-based classification of drugs > G Protein-coupled receptors > Rhodopsin family > Opioid > OPRM1
- Narcotics and psychotropics in Japan [br08308.html] > Narcotics by Control Act Article 2 Table 1 (76 substances)

Comment:
- Pethidine derivative

Cross-references:
- CAS: 13495-09-5
- PubChem: 497621096
